# Lipoate-protein ligase A (lplA, b4386, UniProt P32099); also called Lipoate--protein ligase

Organism: Escherichia coli K-12 MG1655
EC: 6.3.1.20
Location: Cytoplasm
General function: Involved in catalytic activity
Specific function: Catalyzes both the ATP-dependent activation of exogenously supplied lipoate to lipoyl-AMP and the transfer of the activated lipoyl onto the lipoyl domains of lipoate-dependent enzymes. Is also able to catalyze very poorly the transfer of lipoyl and octanoyl moiety from their acyl carrier protein

## Reactions
Protein N6-(octanoyl)lysine + 2 Reduced ferredoxin + 2 a sulfurated [sulfur carrier]  + 2 S-adenosyl-L-methionine => 2 L-Methionine + 2 5'-Deoxyadenosine + Oxidized ferredoxin + Protein N6-(lipoyl)lysine + an unsulfurated [sulfur carrier]
Lipoyl-AMP + Apoprotein <=> Protein N6-(lipoyl)lysine + Adenosine monophosphate
Adenosine triphosphate + lipoate + Lipoyl-AMP + Apoprotein <=> Pyrophosphate + Protein N6-(lipoyl)lysine + Adenosine monophosphate
lipoate + Adenosine triphosphate => Lipoyl-AMP + Pyrophosphate
Lipoyl-AMP + apoprotein => Protein N6-(lipoyl)lysine + Adenosine monophosphate
(R)-lipoic acid + Adenosine triphosphate + Hydrogen ion + Lipoic acid => Pyrophosphate + Lipoyl-AMP
Lipoyl-AMP + a [lipoyl-carrier protein]-L-lysine => Adenosine monophosphate + Hydrogen ion + Protein N6-(lipoyl)lysine
Caprylic acid + Adenosine triphosphate + a [lipoyl-carrier protein]-L-lysine => Hydrogen ion + Pyrophosphate + Adenosine monophosphate + Protein N6-(octanoyl)lysine
Lipoyl-AMP => Adenosine monophosphate + lipoate (protein bound)
Lipoyl-AMP + protein => protein N(6)-(lipoyl)lysine + Adenosine monophosphate

## Metabolites
5'-Deoxyadenosine; Adenosine monophosphate; Adenosine triphosphate; Caprylic acid; Hydrogen ion; L-Methionine; lipoate; Lipoic acid; Lipoyl-AMP; Pyrophosphate

## Gene Ontology
Function: catalytic activity; transferase activity
Process: macromolecule metabolic process; macromolecule modification; metabolic process; post-translational protein modification; protein lipoylation; protein modification process; protein-cofactor linkage

## References
PMID 9278503, PMID 7610040, PMID 16043486, PMID 7639702, PMID 16738553, PMID 12591875, PMID 8206909, PMID 8002607, PMID 2684780